Organism: Sinorhizobium medicae (strain WSM419) (Ensifer medicae)

Sub-pathway: pyridoxal 5'-phosphate from pyridoxamine 5'-phosphate
Step 1 of 1: Pyridoxine/pyridoxamine 5'-phosphate oxidase, gene pdxH (Smed_0509), UniProt A6U6T5, EC 1.4.3.5
  pyridoxamine 5'-phosphate + O2 + H2O = pyridoxal 5'-phosphate + H2O2 + NH4(+) [RHEA:15817]
  pyridoxine 5'-phosphate + O2 = pyridoxal 5'-phosphate + H2O2 [RHEA:15149]
  Cofactors: FMN
  Function: Catalyzes the oxidation of either pyridoxine 5'-phosphate (PNP) or pyridoxamine 5'-phosphate (PMP) into pyridoxal 5'-phosphate (PLP).
  Evidence for the pathway: by sequence model

Sub-pathway: pyridoxal 5'-phosphate from pyridoxine 5'-phosphate
Step 1 of 1: Pyridoxine/pyridoxamine 5'-phosphate oxidase, gene pdxH (Smed_0509), UniProt A6U6T5, EC 1.4.3.5
  pyridoxamine 5'-phosphate + O2 + H2O = pyridoxal 5'-phosphate + H2O2 + NH4(+) [RHEA:15817]
  pyridoxine 5'-phosphate + O2 = pyridoxal 5'-phosphate + H2O2 [RHEA:15149]
  Cofactors: FMN
  Function: Catalyzes the oxidation of either pyridoxine 5'-phosphate (PNP) or pyridoxamine 5'-phosphate (PMP) into pyridoxal 5'-phosphate (PLP).
  Evidence for the pathway: by sequence model

Pathway: pyridoxal 5'-phosphate salvage (cofactor metabolism) in Sinorhizobium medicae (strain WSM419) (Ensifer medicae).
